Reaction: 3-Chloro-L-alanine + 5-Mercapto-2-nitrobenzoate <-> HCl + S-(3-Carboxy-4-nitrophenyl)-L-cysteine (SABIO-RK)

Salmonella typhimurium: cysteine synthase (EC 2.5.1.47).
  5-Mercapto-2-nitrobenzoate + 3-Chloro-L-alanine => HCl + S-(3-Carboxy-4-nitrophenyl)-L-cysteine; rate law Noncompetitive inhibition; recombinant; pH 7, 25 °C; concentration(5-Mercapto-2-nitrobenzoate) 5e-05 M, Ki(Thiocyanate) 0.0008 ± 0.00014 M, Ki(Thiocyanate) 0.00111 ± 0.00033 M, Km(3-Chloro-L-alanine) 0.013 ± 0.002 M, kcat 0.016 ± 0.002 s^-1
  3-Chloro-L-alanine + 5-Mercapto-2-nitrobenzoate => S-(3-Carboxy-4-nitrophenyl)-L-cysteine + HCl; rate law Competitive inhibition; recombinant; pH 7, 25 °C; concentration(3-Chloro-L-alanine) 0.0005 M, kcat 7 ± 1 s^-1, Km(5-Mercapto-2-nitrobenzoate) 0.0002 ± 2e-05 M, Ki(Thiocyanate) 1e-05 ± 1e-06 M
  5-Mercapto-2-nitrobenzoate + 3-Chloro-L-alanine => HCl + S-(3-Carboxy-4-nitrophenyl)-L-cysteine; rate law Noncompetitive product inhibition; recombinant; pH 7, 25 °C; kcat 0.016 ± 0.002 s^-1, Ki(HCl) 0.051 ± 0.011 M, Ki(HCl) 0.048 ± 0.005 M, Km(5-Mercapto-2-nitrobenzoate) 3e-05 ± 1e-05 M
Salmonella typhimurium: cysteine synthase (EC 2.5.1.47), cysK (P0A1E3). Source: Kinetic mechanisms of the A and B isozymes of O-acetylserine sulfhydrylase from Salmonella typhimurium LT-2 using the natural and alternative reactants (PMID 8518286).
  3-Chloro-L-alanine + 5-Mercapto-2-nitrobenzoate => S-(3-Carboxy-4-nitrophenyl)-L-cysteine + HCl; inhibited by Thiocyanate; rate law Noncompetitive inhibition; recombinant; pH 7, 25 °C; Km(5-Mercapto-2-nitrobenzoate) 3e-05 ± 1e-05 M, Ki(Thiocyanate) 0.0004 ± 0.0001 M, kcat 0.016 ± 0.002 s^-1, concentration(3-Chloro-L-alanine) 0.01 M, Ki(Thiocyanate) 0.0006 ± 0.0001 M
  5-Mercapto-2-nitrobenzoate + 3-Chloro-L-alanine => HCl + S-(3-Carboxy-4-nitrophenyl)-L-cysteine; rate law Ping Pong Bi Bi with competitive substrate inhibition for both substrates; recombinant; kcat/Km(3-Chloro-L-alanine) 1.2 ± 0.2 M^-1 s^-1, Km(5-Mercapto-2-nitrobenzoate) 3e-05 ± 1e-05 M, concentration(5-Mercapto-2-nitrobenzoate) 2e-05 to 6e-05 M, kcat 0.016 ± 0.002 s^-1, Ki(3-Chloro-L-alanine) 0.07 ± 0.02 M, Km(3-Chloro-L-alanine) 0.013 ± 0.002 M, concentration(3-Chloro-L-alanine) 0.001 to 0.1 M, kcat/Km(5-Mercapto-2-nitrobenzoate) 590 ± 130 M^-1 s^-1
  5-Mercapto-2-nitrobenzoate + 3-Chloro-L-alanine => S-(3-Carboxy-4-nitrophenyl)-L-cysteine + HCl; rate law Noncompetitive product inhibition; recombinant; pH 7, 25 °C; Ki(HCl) 0.038 ± 0.003 M, Km(3-Chloro-L-alanine) 0.013 ± 0.002 M, Ki(HCl) 0.041 ± 0.01 M, kcat 0.016 ± 0.002 s^-1
Salmonella typhimurium: cysteine synthase (EC 2.5.1.47), cysM (P29848). Source: Kinetic mechanisms of the A and B isozymes of O-acetylserine sulfhydrylase from Salmonella typhimurium LT-2 using the natural and alternative reactants (PMID 8518286).
  3-Chloro-L-alanine + 5-Mercapto-2-nitrobenzoate => S-(3-Carboxy-4-nitrophenyl)-L-cysteine + HCl; rate law Ping Pong Bi Bi with competitive substrate inhibition for both substrates; recombinant; pH 7, 25 °C; Km(3-Chloro-L-alanine) 0.0005 ± 0.0001 M, kcat/Km(5-Mercapto-2-nitrobenzoate) 3.2e+04 ± 1000 M^-1 s^-1, kcat 7 ± 1 s^-1, Km(5-Mercapto-2-nitrobenzoate) 0.0002 ± 2e-05 M, concentration(3-Chloro-L-alanine) 0.0001 to 0.1 M, concentration(5-Mercapto-2-nitrobenzoate) 1.43e-05 to 0.0001 M, Ki(3-Chloro-L-alanine) 0.033 ± 0.003 M, kcat/Km(3-Chloro-L-alanine) 1.2e+04 ± 3000 M^-1 s^-1
  5-Mercapto-2-nitrobenzoate + 3-Chloro-L-alanine => HCl + S-(3-Carboxy-4-nitrophenyl)-L-cysteine; inhibited by Thiocyanate; rate law Uncompetitive inhibition; recombinant; pH 7, 25 °C; Ki(Thiocyanate) 1.6e-05 ± 1e-06 M, concentration(5-Mercapto-2-nitrobenzoate) 5e-05 M, Km(3-Chloro-L-alanine) 0.0005 ± 0.0001 M, kcat 7 ± 1 s^-1
  5-Mercapto-2-nitrobenzoate + 3-Chloro-L-alanine => S-(3-Carboxy-4-nitrophenyl)-L-cysteine + HCl; rate law Uncompetitive product inhibition; recombinant; pH 7, 25 °C; Ki(HCl) 0.018 ± 0.001 M, Km(3-Chloro-L-alanine) 0.0005 ± 0.0001 M, kcat 7 ± 1 s^-1
  5-Mercapto-2-nitrobenzoate + 3-Chloro-L-alanine => HCl + S-(3-Carboxy-4-nitrophenyl)-L-cysteine; rate law Competitive product inhibition; recombinant; pH 7, 25 °C; kcat 7 ± 1 s^-1, Ki(HCl) 0.012 ± 0.001 M, Km(5-Mercapto-2-nitrobenzoate) 0.0002 ± 2e-05 M